IHH+PTCH1
Organism: Homo sapiens
Identifier: complex of Q13635_Q14623

Regulation collected from pathway and interaction resources:
1. Signalling regulators without a cited paper, each activates IHH+PTCH1: BOC, CDON, GAS1, LRP2 [KEGG-MEDICUS]

Intercellular roles and location: plasma membrane